Organism: Glycine max (Soybean) (Glycine hispida)

Sub-pathway: trans-cinnamate from L-phenylalanine
Step 1 of 1: Phenylalanine ammonia-lyase 1, gene PAL1, UniProt P27991, EC 4.3.1.24
  L-phenylalanine = (E)-cinnamate + NH4(+) [RHEA:21384]
  Location: Cytoplasm
  Function: This is a key enzyme of plant metabolism catalyzing the first reaction in the biosynthesis from L-phenylalanine of a wide variety of natural products based on the phenylpropane skeleton.
  Evidence for the pathway: curator inference

Pathway: trans-cinnamate biosynthesis (phenylpropanoid metabolism) in Glycine max (Soybean) (Glycine hispida).
